D-glucuronate degradation
Source: HumanCyc, through Pathway Commons. Organism: Homo sapiens.
Pathway Commons derived these pairs by rule from the database's reactions. Any PMIDs belong to those reactions, and may not test the pair.

Binary relations derived from the pathway's reactions:
AKR1A1 catalyses a step that precedes the step catalysed by CRYL1 [PMID 7669785, 15809331].
L-gulonate is consumed under control of CRYL1 [PMID 15809331].
aldehydo-D-glucuronate is consumed under control of AKR1A1 [PMID 7669785].
L-xylulose is consumed under control of DCXR [PMID 4392213, 6821187, 8722620, 11882650, 15103634, 22042873].
L-gulonate is used to produce 3-dehydro-L-gulonate [PMID 6821187, 15809331].
aldehydo-D-glucuronate is used to produce L-gulonate.
L-xylulose is used to produce xylitol [PMID 4392213, 6821187, 8722620, 11882650, 13373783, 15103634 and 1 more].
D-glucopyranuronic acid is used to produce aldehydo-D-glucuronate.
3-dehydro-L-gulonate is used to produce L-xylulose [PMID 6821187, 14007506].
AKR1A1 controls production of L-gulonate [PMID 1748675, 7669785].
CRYL1 controls production of 3-dehydro-L-gulonate [PMID 15809331].
DCXR controls production of xylitol [PMID 4392213, 6821187, 8722620, 11882650, 15103634, 22042873 and 1 more].

Genes (3): AKR1A1, CRYL1, DCXR
Small molecules (6): 3-dehydro-L-gulonate; D-glucopyranuronic acid; L-gulonate; L-xylulose; aldehydo-D-glucuronate; xylitol